Relations of Homo sapiens FCAMR in Comparative Toxicogenomics Database, through Pathway Commons
Gene-to-gene relations here were derived automatically, often by joining two papers through a shared chemical. They need not mean that one gene acts on the other.

FCAMR changes the state of AREG [PMID 23159501, 28355232]; CSF2 [PMID 23159501, 28355232]; CXCL8 [PMID 21757418, 22331494, 23159502, 28355232]; IL1B [PMID 23159501, 23159502, 28355232]; IL6 [PMID 23159501, 23159502, 25219656, 28355232, 31268311]; MMP2 [PMID 26179980, 28355232]; TNF [PMID 23159501, 28355232, 31268311]; TP53 [PMID 21756780, 28355232].
FCAMR is affected by Arsenic [PMID 25304211]; aflatoxin B1 [PMID 27153756]; benzo[a]pyrene [PMID 27901495]; cadmium atom [PMID 24376830]; ethyl methanesulfonate [PMID 23649840]; methyl methanesulfonate [PMID 23649840]; paracetamol [PMID 21420995].